Organism: Escherichia coli K-12 MG1655
Source: RegulonDB 14.5
Location: 511641-513868, forward strand
Promoter sequences: the transcription start is the capital letter

Genes in order:
1. glsA (b0485): glutaminase 1
2. ybaT (b0486): putative transporter YbaT

Transcription units:
- glsA, ybaT, from promoter glsAp (sigma38), start -68 from glsA, sequence ggattagacatttatctctttgttttcctgtagttaagttgcgggtgctaagttaaatcaGgatgcctgaaaatcggcacc; activated by ppGpp, GadX. Weak evidence, PMID 12730179.

Operon: glsA-ybaT
